SLC39A7
Organism: Homo sapiens

Complexes listed under this subunit:
1. SLC39A7 x2, METTL9 x2 [PDB; PDB:8gze]